Pathway: phytoene biosynthesis
Organism: Colletotrichum graminicola (strain M1.001 / M2 / FGSC 10212) (Maize anthracnose fungus) (Glomerella graminicola)

Class: Carotenoid biosynthesis

Sub-pathway: all-trans-phytoene from geranylgeranyl diphosphate
Step 1 of 1: Bifunctional lycopene cyclase/phytoene synthase, gene GLRG_02475, UniProt E3Q717, EC 5.5.1.19, 2.5.1.32
  all-trans-lycopene = gamma-carotene [RHEA:32219]
  gamma-carotene = all-trans-beta-carotene [RHEA:32239]
  2 (2E,6E,10E)-geranylgeranyl diphosphate => 15-cis-phytoene + 2 diphosphate [RHEA:34475]
  2 (2E,6E,10E)-geranylgeranyl diphosphate => (1R,2R,3R)-prephytoene diphosphate + diphosphate [RHEA:22296]
  (1R,2R,3R)-prephytoene diphosphate => 15-cis-phytoene + diphosphate [RHEA:34479]
  Location: Membrane; Multi-pass membrane protein
  Evidence for the pathway: by similarity
